superpathway of pyrimidine ribonucleosides salvage

Organisms with evidence: Bacillus subtilis subsp. subtilis str. 168, Homo sapiens, Saccharomyces cerevisiae, Escherichia coli str. K-12 substr. MG1655, Arabidopsis thaliana, Mycoplasmoides pneumoniae M129, Thermococcus kodakarensis
Source: MetaCyc
The source copy stores no step order; order and directions below are inferred from shared metabolites.

Identifier: PWY-7196
Pathway class: Pyrimidine Nucleotide Salvage
Sub-pathways: CMP phosphorylation; UTP and CTP de novo biosynthesis; pyrimidine nucleobases salvage I; pyrimidine ribonucleosides salvage I; pyrimidine ribonucleosides salvage II
Linked pathways: cytidine -> transport
Expected taxonomic range: Archaea; Fungi; Bacteria; Viridiplantae
Key reactions: uridine nucleosidase; uridine nucleosidase; uridine kinase

Steps:
1. H+ + H2O + cytidine => uridine + ammonium (EC 3.5.4.5; CYTIDEAM2-RXN)
   enzyme: cytidine deaminase [Bacillus subtilis], encoded by cdd (BSU25300); cofactors: Zn2+
   enzyme: cytidine deaminase [Homo sapiens], encoded by CDA (P32320)
   enzyme: cytidine deaminase [Saccharomyces cerevisiae], encoded by CDD1 (YLR245C); cofactors: Zn2+
   enzyme: cytidine deaminase [Escherichia coli], encoded by cdd (b2143); cofactors: Zn2+; inhibited by 5-fluoropyrimidin-2-one-ribonucleoside (competitive), pyrimidin-2-one-ribonucleoside (competitive); located in cytosol
   enzyme: cytidine deaminase [Arabidopsis thaliana], encoded by CDA1 (At2g19570); cofactors: Zn2+; inhibited by ammonium (competitive), uridine (competitive), o-phenanthroline
2. uridine + H2O => D-ribofuranose + uracil (EC 3.2.2.3; URIDINE-NUCLEOSIDASE-RXN)
   enzyme: uridine nucleosidase [Saccharomyces cerevisiae], encoded by URH1 (YDR400W); located in nuclear lumen, cytosol
   enzyme: uridine ribohydrolase [Arabidopsis thaliana], encoded by NSH1 (At2g36310); located in cytosol
   enzyme: uridine nucleosidase [Escherichia coli], encoded by rihA (b0651), rihC (b0030); located in cytosol
   enzyme: uridine nucleosidase [Escherichia coli], encoded by rihB (b2162); cofactors: Ca2+; located in cytosol
3. 5-phospho-α-D-ribose 1-diphosphate + uracil => diphosphate + UMP (EC 2.4.2.9; URACIL-PRIBOSYLTRANS-RXN)
   enzyme: uracil phosphoribosyltransferase [Escherichia coli], encoded by upp (b2498); cofactors: Mg2+; activated by ppGpp, GTP; inhibited by 5-fluorouracil (competitive), a uridine nucleotide; located in cytosol
   enzyme: uracil phosphoribosyltransferase [Saccharomyces cerevisiae], encoded by FUR1 (YHR128W); cofactors: Mg2+
   enzyme: uracil phosphoribosyltransferase [Arabidopsis thaliana], encoded by UPP (At3g53900); located in plastid
4. uridine + ATP => H+ + UMP + ADP (EC 2.7.1.48; URIDINEKIN-RXN)
   enzyme: uridine kinase, gene not recorded
   enzyme: uridine kinase [Saccharomyces cerevisiae], encoded by URK1 (YNR012W)
   enzyme: uridine kinase [Homo sapiens], encoded by UCK2 (Q9BZX2), UCK1 (Q9HA47)
   enzyme: uridine kinase [Escherichia coli], encoded by udk (b2066); located in cytosol
   enzyme: uridine kinase [Arabidopsis thaliana], encoded by UKL1; located in plastid stroma
   follows step 1
5. ATP + UMP => ADP + UDP (EC 2.7.4.22, 2.7.4.14; RXN-12002)
   enzyme: UMP kinase [Escherichia coli], encoded by pyrH (b0171); activated by GTP (allosteric); inhibited by UTP (competitive); located in cytosol
   enzyme: UMP kinase [Homo sapiens], encoded by CMPK1 (P30085)
   enzyme: UMP kinase [Saccharomyces cerevisiae], encoded by URA6 (YKL024C); located in cytosol, nuclear lumen
   enzyme: UMP kinase [Arabidopsis thaliana], encoded by PYR6 (At5g26667); inhibited by P1,P5-bis(5'-adenosyl) pentaphosphate (competitive)
   follows step 3
6. ATP + UDP => ADP + UTP (EC 2.7.4.6; UDPKIN-RXN)
   enzyme: UDP kinase [Saccharomyces cerevisiae], encoded by YNK1 (YKL067W)
   enzyme: UDP kinase [Homo sapiens], encoded by NME1 (P15531) + NME2 (P22392)
   enzyme: UDP kinase [Escherichia coli], encoded by ndk (b2518); located in cytosol
   enzyme: UDP kinase [Escherichia coli], encoded by adk (b0474); inhibited by AMP; located in cytosol
   enzyme: UDP kinase [Arabidopsis thaliana], encoded by NDPK1 (At4g09320)
7. ATP + UTP + L-glutamine + H2O => 2 H+ + ADP + phosphate + CTP + L-glutamate (EC 6.3.4.2; CTPSYN-RXN)
   enzyme: CTP synthetase [Bacillus subtilis], encoded by pyrG (BSU37150)
   enzyme: CTP synthase [Homo sapiens], encoded by CTPS2 (Q9NRF8), CTPS1 (P17812)
   enzyme: CTP synthetase [Escherichia coli], encoded by pyrG (b2780); cofactors: Mg2+; activated by GTP (allosteric); inhibited by thiourea dioxide (irreversible), NADH, CTP (competitive), 2-thiouridine 5'-triphosphate (competitive), NADPH, gemcitabine 5'-triphosphate (competitive), GTP (allosteric), L-glutamate-5-semialdehyde (mixed); located in cytosol
8. ATP + CMP <=> ADP + CDP (EC 2.7.4.14, 2.7.4.25; RXN-11832)
   enzyme: CMP kinase [Homo sapiens], encoded by CMPK1 (P30085)
   enzyme: cytidine monophosphate kinase [Arabidopsis thaliana], encoded by PYR6 (At5g26667)
   enzyme: CMP kinase [Escherichia coli], encoded by cmk (b0910); cofactors: Mg2+; located in cytosol
   enzyme: CMP kinase [Mycoplasma pneumoniae], encoded by cmk (MPN_476)
   enzyme: CMP kinase [Saccharomyces cerevisiae], encoded by URA6 (YKL024C); located in cytosol, nuclear lumen
9. ATP + CDP => ADP + CTP (EC 2.7.4.6; CDPKIN-RXN)
   enzyme: CDP kinase [Escherichia coli], encoded by ndk (b2518), adk (b0474); located in cytosol
   enzyme: CDP kinase [Saccharomyces cerevisiae], encoded by YNK1 (YKL067W)
   enzyme: CDP kinase [Arabidopsis thaliana], encoded by NDPK1 (At4g09320)
   enzyme: CDP kinase [Homo sapiens], encoded by NME1 (P15531) + NME2 (P22392)
10. cytidine + ATP => CMP + ADP + H+ (EC 2.7.1.48, 2.7.1.213; CYTIKIN-RXN)
   enzyme: cytidine kinase [Homo sapiens], encoded by UCK2 (Q9BZX2), UCK1 (Q9HA47)
   enzyme: cytidine kinase [Escherichia coli], encoded by udk (b2066); located in cytosol
   enzyme: cytidine kinase [Thermococcus kodakarensis], encoded by TK1843; cofactors: Mg2+
   enzyme: cytidine kinase [Saccharomyces cerevisiae], encoded by URK1 (YNR012W)

Genes (32): cdd, CDA, CDD1, CDA1, URH1, NSH1, rihA, rihC, rihB, upp, FUR1, UPP, URK1, UCK2, UCK1, udk, UKL1, pyrH, CMPK1, URA6, PYR6, YNK1, NME1, NME2, ndk, adk, NDPK1, pyrG, CTPS2, CTPS1, cmk, TK1843
